L-methionine biosynthesis via salvage pathway in Staphylococcus aureus (strain Mu50 / ATCC 700699)

Class: Amino-acid biosynthesis

Sub-pathway: S-methyl-5-thio-alpha-D-ribose 1-phosphate from S-methyl-5'-thioadenosine (hydrolase route)
Step 1 of 2: 5'-methylthioadenosine/S-adenosylhomocysteine nucleosidase, gene mtnN (SAV1599), UniProt Q99TQ0, EC 3.2.2.9
  S-adenosyl-L-homocysteine + H2O = S-(5-deoxy-D-ribos-5-yl)-L-homocysteine + adenine [RHEA:17805]
  S-methyl-5'-thioadenosine + H2O = 5-(methylsulfanyl)-D-ribose + adenine [RHEA:13617]
  5'-deoxyadenosine + H2O => 5-deoxy-D-ribose + adenine [RHEA:29859]
  Evidence for the pathway: by sequence model
